Pathway: 7,8-dihydroneopterin triphosphate biosynthesis
Organism: Paracoccus denitrificans (strain Pd 1222)

Class: Cofactor biosynthesis

Sub-pathway: 7,8-dihydroneopterin triphosphate from GTP
Step 1 of 1: GTP cyclohydrolase FolE2, gene folE2 (Pden_4297), UniProt A1BA17, EC 3.5.4.16
  GTP + H2O = 7,8-dihydroneopterin 3'-triphosphate + formate + H(+) [RHEA:17473]
  Function: Converts GTP to 7,8-dihydroneopterin triphosphate.
  Evidence for the pathway: by sequence model
